Organism: Pseudomonas aeruginosa PAO1
Location: Cytoplasmic
Specific function: zinc ion binding, RNA polymerase binding

Protein: DksA2 (dksA2, PA5536)